# Sainfuran
KEGG compound C08974

Properties:
Formula: C16H14O5
Exact mass: 286.0841
Mol weight: 286.28

Classification:
Lipids > PK  Polyketides > PK12 Flavonoids > PK1216 Other Flavonoids
Phytochemical compounds > Flavonoids > Isoflavonoids > 2-Arylbenzofurans

Cross-references:
CAS: 90664-32-7
PubChem: 11166
LIPIDMAPS: LMPK12160040
KNApSAcK: C00002409
NIKKAJI: J1.463.403G
